Curated chemical-gene interactions, Comparative Toxicogenomics Database (part 2 of 8)
Organism: Homo sapiens

- [NOG protein co-treated with the compound co-treated with dorsomorphin co-treated with 4-(5-benzo(1,3)dioxol-5-yl-4-pyridin-2-yl-1H-imidazol-2-yl)benzamide] results in decreased expression of C11ORF96 mRNA (PMID 27188386)
- [NOG protein co-treated with the compound co-treated with dorsomorphin co-treated with 4-(5-benzo(1,3)dioxol-5-yl-4-pyridin-2-yl-1H-imidazol-2-yl)benzamide] results in increased expression of C1ORF210 mRNA (PMID 27188386)
- [NOG protein co-treated with the compound co-treated with dorsomorphin co-treated with 4-(5-benzo(1,3)dioxol-5-yl-4-pyridin-2-yl-1H-imidazol-2-yl)benzamide] results in decreased expression of C1ORF226 mRNA (PMID 27188386)
- [NOG protein co-treated with the compound co-treated with dorsomorphin co-treated with 4-(5-benzo(1,3)dioxol-5-yl-4-pyridin-2-yl-1H-imidazol-2-yl)benzamide] results in increased expression of C1S mRNA (PMID 27188386)
- [NOG protein co-treated with the compound co-treated with dorsomorphin co-treated with 4-(5-benzo(1,3)dioxol-5-yl-4-pyridin-2-yl-1H-imidazol-2-yl)benzamide] results in decreased expression of C2ORF68 mRNA (PMID 27188386)
- [NOG protein co-treated with the compound co-treated with dorsomorphin co-treated with 4-(5-benzo(1,3)dioxol-5-yl-4-pyridin-2-yl-1H-imidazol-2-yl)benzamide] results in decreased expression of C3ORF70 mRNA (PMID 27188386)
- [NOG protein co-treated with the compound co-treated with dorsomorphin co-treated with 4-(5-benzo(1,3)dioxol-5-yl-4-pyridin-2-yl-1H-imidazol-2-yl)benzamide] results in increased expression of CA13 mRNA (PMID 27188386)
- [NOG protein co-treated with the compound co-treated with dorsomorphin co-treated with 4-(5-benzo(1,3)dioxol-5-yl-4-pyridin-2-yl-1H-imidazol-2-yl)benzamide] results in decreased expression of CA4 mRNA (PMID 27188386)
- [NOG protein co-treated with the compound co-treated with dorsomorphin co-treated with 4-(5-benzo(1,3)dioxol-5-yl-4-pyridin-2-yl-1H-imidazol-2-yl)benzamide] results in increased expression of CAB39L mRNA (PMID 27188386)
- [NOG protein co-treated with the compound co-treated with dorsomorphin co-treated with 4-(5-benzo(1,3)dioxol-5-yl-4-pyridin-2-yl-1H-imidazol-2-yl)benzamide] results in decreased expression of CACHD1 mRNA (PMID 27188386)
- [NOG protein co-treated with the compound co-treated with dorsomorphin co-treated with 4-(5-benzo(1,3)dioxol-5-yl-4-pyridin-2-yl-1H-imidazol-2-yl)benzamide] results in decreased expression of CACNB2 mRNA (PMID 27188386)
- [NOG protein co-treated with the compound co-treated with dorsomorphin co-treated with 4-(5-benzo(1,3)dioxol-5-yl-4-pyridin-2-yl-1H-imidazol-2-yl)benzamide] results in increased expression of CADM2 mRNA (PMID 27188386)
- [NOG protein co-treated with the compound co-treated with dorsomorphin co-treated with 4-(5-benzo(1,3)dioxol-5-yl-4-pyridin-2-yl-1H-imidazol-2-yl)benzamide] results in increased expression of CALB1 mRNA (PMID 27188386)
- [NOG protein co-treated with the compound co-treated with dorsomorphin co-treated with 4-(5-benzo(1,3)dioxol-5-yl-4-pyridin-2-yl-1H-imidazol-2-yl)benzamide] results in increased expression of CAMK2D mRNA (PMID 27188386)
- [NOG protein co-treated with the compound co-treated with dorsomorphin co-treated with 4-(5-benzo(1,3)dioxol-5-yl-4-pyridin-2-yl-1H-imidazol-2-yl)benzamide] results in decreased expression of CAMK2N1 mRNA (PMID 27188386)
- [NOG protein co-treated with the compound co-treated with dorsomorphin co-treated with 4-(5-benzo(1,3)dioxol-5-yl-4-pyridin-2-yl-1H-imidazol-2-yl)benzamide] results in increased expression of CARS1 mRNA (PMID 27188386)
- [NOG protein co-treated with the compound co-treated with dorsomorphin co-treated with 4-(5-benzo(1,3)dioxol-5-yl-4-pyridin-2-yl-1H-imidazol-2-yl)benzamide] results in increased expression of CASP8 mRNA (PMID 27188386)
- [NOG protein co-treated with the compound co-treated with dorsomorphin co-treated with 4-(5-benzo(1,3)dioxol-5-yl-4-pyridin-2-yl-1H-imidazol-2-yl)benzamide] results in increased expression of CAV1 mRNA (PMID 27188386)
- [NOG protein co-treated with the compound co-treated with dorsomorphin co-treated with 4-(5-benzo(1,3)dioxol-5-yl-4-pyridin-2-yl-1H-imidazol-2-yl)benzamide] results in increased expression of CAV2 mRNA (PMID 27188386)
- [NOG protein co-treated with the compound co-treated with dorsomorphin co-treated with 4-(5-benzo(1,3)dioxol-5-yl-4-pyridin-2-yl-1H-imidazol-2-yl)benzamide] results in increased expression of CC2D1B mRNA (PMID 27188386)
- [NOG protein co-treated with the compound co-treated with dorsomorphin co-treated with 4-(5-benzo(1,3)dioxol-5-yl-4-pyridin-2-yl-1H-imidazol-2-yl)benzamide] results in decreased expression of CCBE1 mRNA (PMID 27188386)
- [NOG protein co-treated with the compound co-treated with dorsomorphin co-treated with 4-(5-benzo(1,3)dioxol-5-yl-4-pyridin-2-yl-1H-imidazol-2-yl)benzamide] results in decreased expression of CCDC102A mRNA (PMID 27188386)
- [NOG protein co-treated with the compound co-treated with dorsomorphin co-treated with 4-(5-benzo(1,3)dioxol-5-yl-4-pyridin-2-yl-1H-imidazol-2-yl)benzamide] results in decreased expression of CCDC136 mRNA (PMID 27188386)
- [NOG protein co-treated with the compound co-treated with dorsomorphin co-treated with 4-(5-benzo(1,3)dioxol-5-yl-4-pyridin-2-yl-1H-imidazol-2-yl)benzamide] results in decreased expression of CCDC177 mRNA (PMID 27188386)
- [NOG protein co-treated with the compound co-treated with dorsomorphin co-treated with 4-(5-benzo(1,3)dioxol-5-yl-4-pyridin-2-yl-1H-imidazol-2-yl)benzamide] results in decreased expression of CCKBR mRNA (PMID 27188386)
- [NOG protein co-treated with the compound co-treated with dorsomorphin co-treated with 4-(5-benzo(1,3)dioxol-5-yl-4-pyridin-2-yl-1H-imidazol-2-yl)benzamide] results in increased expression of CCN1 mRNA (PMID 27188386)
- [NOG protein co-treated with the compound co-treated with dorsomorphin co-treated with 4-(5-benzo(1,3)dioxol-5-yl-4-pyridin-2-yl-1H-imidazol-2-yl)benzamide] results in increased expression of CCN2 mRNA (PMID 27188386)
- [NOG protein co-treated with the compound co-treated with dorsomorphin co-treated with 4-(5-benzo(1,3)dioxol-5-yl-4-pyridin-2-yl-1H-imidazol-2-yl)benzamide] results in decreased expression of CCNG2 mRNA (PMID 27188386)
- [NOG protein co-treated with the compound co-treated with dorsomorphin co-treated with 4-(5-benzo(1,3)dioxol-5-yl-4-pyridin-2-yl-1H-imidazol-2-yl)benzamide] results in decreased expression of CD40 mRNA (PMID 27188386)
- [NOG protein co-treated with the compound co-treated with dorsomorphin co-treated with 4-(5-benzo(1,3)dioxol-5-yl-4-pyridin-2-yl-1H-imidazol-2-yl)benzamide] results in increased expression of CD44 mRNA (PMID 27188386)
- [NOG protein co-treated with the compound co-treated with dorsomorphin co-treated with 4-(5-benzo(1,3)dioxol-5-yl-4-pyridin-2-yl-1H-imidazol-2-yl)benzamide] results in increased expression of CD9 mRNA (PMID 27188386)
- [NOG protein co-treated with the compound co-treated with dorsomorphin co-treated with 4-(5-benzo(1,3)dioxol-5-yl-4-pyridin-2-yl-1H-imidazol-2-yl)benzamide] results in increased expression of CDC14B mRNA (PMID 27188386)
- [NOG protein co-treated with the compound co-treated with dorsomorphin co-treated with 4-(5-benzo(1,3)dioxol-5-yl-4-pyridin-2-yl-1H-imidazol-2-yl)benzamide] results in increased expression of CDH1 mRNA (PMID 27188386)
- [NOG protein co-treated with the compound co-treated with dorsomorphin co-treated with 4-(5-benzo(1,3)dioxol-5-yl-4-pyridin-2-yl-1H-imidazol-2-yl)benzamide] results in increased expression of CDH10 mRNA (PMID 27188386)
- [NOG protein co-treated with the compound co-treated with dorsomorphin co-treated with 4-(5-benzo(1,3)dioxol-5-yl-4-pyridin-2-yl-1H-imidazol-2-yl)benzamide] results in increased expression of CDH13 mRNA (PMID 27188386)
- [NOG protein co-treated with the compound co-treated with dorsomorphin co-treated with 4-(5-benzo(1,3)dioxol-5-yl-4-pyridin-2-yl-1H-imidazol-2-yl)benzamide] results in increased expression of CDH3 mRNA (PMID 27188386)
- [NOG protein co-treated with the compound co-treated with dorsomorphin co-treated with 4-(5-benzo(1,3)dioxol-5-yl-4-pyridin-2-yl-1H-imidazol-2-yl)benzamide] results in increased expression of CDH6 mRNA (PMID 27188386)
- [NOG protein co-treated with the compound co-treated with dorsomorphin co-treated with 4-(5-benzo(1,3)dioxol-5-yl-4-pyridin-2-yl-1H-imidazol-2-yl)benzamide] results in decreased expression of CDH7 mRNA (PMID 27188386)
- [NOG protein co-treated with the compound co-treated with dorsomorphin co-treated with 4-(5-benzo(1,3)dioxol-5-yl-4-pyridin-2-yl-1H-imidazol-2-yl)benzamide] results in decreased expression of CDH9 mRNA (PMID 27188386)
- [NOG protein co-treated with the compound co-treated with dorsomorphin co-treated with 4-(5-benzo(1,3)dioxol-5-yl-4-pyridin-2-yl-1H-imidazol-2-yl)benzamide] results in decreased expression of CDK19 mRNA (PMID 27188386)
- [NOG protein co-treated with the compound co-treated with dorsomorphin co-treated with 4-(5-benzo(1,3)dioxol-5-yl-4-pyridin-2-yl-1H-imidazol-2-yl)benzamide] results in increased expression of CDK6 mRNA (PMID 27188386)
- [NOG protein co-treated with the compound co-treated with dorsomorphin co-treated with 4-(5-benzo(1,3)dioxol-5-yl-4-pyridin-2-yl-1H-imidazol-2-yl)benzamide] results in increased expression of CDKN1A mRNA (PMID 27188386)
- [NOG protein co-treated with the compound co-treated with dorsomorphin co-treated with 4-(5-benzo(1,3)dioxol-5-yl-4-pyridin-2-yl-1H-imidazol-2-yl)benzamide] results in increased expression of CDKN2A mRNA (PMID 27188386)
- [NOG protein co-treated with the compound co-treated with dorsomorphin co-treated with 4-(5-benzo(1,3)dioxol-5-yl-4-pyridin-2-yl-1H-imidazol-2-yl)benzamide] results in increased expression of CDS1 mRNA (PMID 27188386)
- [NOG protein co-treated with the compound co-treated with dorsomorphin co-treated with 4-(5-benzo(1,3)dioxol-5-yl-4-pyridin-2-yl-1H-imidazol-2-yl)benzamide] results in increased expression of CEBPB mRNA (PMID 27188386)
- [NOG protein co-treated with the compound co-treated with dorsomorphin co-treated with 4-(5-benzo(1,3)dioxol-5-yl-4-pyridin-2-yl-1H-imidazol-2-yl)benzamide] results in increased expression of CEBPD mRNA (PMID 27188386)
- [NOG protein co-treated with the compound co-treated with dorsomorphin co-treated with 4-(5-benzo(1,3)dioxol-5-yl-4-pyridin-2-yl-1H-imidazol-2-yl)benzamide] results in decreased expression of CELF5 mRNA (PMID 27188386)
- [NOG protein co-treated with the compound co-treated with dorsomorphin co-treated with 4-(5-benzo(1,3)dioxol-5-yl-4-pyridin-2-yl-1H-imidazol-2-yl)benzamide] results in increased expression of CEP85L mRNA (PMID 27188386)
- [NOG protein co-treated with the compound co-treated with dorsomorphin co-treated with 4-(5-benzo(1,3)dioxol-5-yl-4-pyridin-2-yl-1H-imidazol-2-yl)benzamide] results in decreased expression of CFAP263 mRNA (PMID 27188386)
- [NOG protein co-treated with the compound co-treated with dorsomorphin co-treated with 4-(5-benzo(1,3)dioxol-5-yl-4-pyridin-2-yl-1H-imidazol-2-yl)benzamide] results in decreased expression of CFAP300 mRNA (PMID 27188386)
- [NOG protein co-treated with the compound co-treated with dorsomorphin co-treated with 4-(5-benzo(1,3)dioxol-5-yl-4-pyridin-2-yl-1H-imidazol-2-yl)benzamide] results in decreased expression of CFAP91 mRNA (PMID 27188386)
- [NOG protein co-treated with the compound co-treated with dorsomorphin co-treated with 4-(5-benzo(1,3)dioxol-5-yl-4-pyridin-2-yl-1H-imidazol-2-yl)benzamide] results in decreased expression of CFAP96 mRNA (PMID 27188386)
- [NOG protein co-treated with the compound co-treated with dorsomorphin co-treated with 4-(5-benzo(1,3)dioxol-5-yl-4-pyridin-2-yl-1H-imidazol-2-yl)benzamide] results in increased expression of CFTR mRNA (PMID 27188386)
- [NOG protein co-treated with the compound co-treated with dorsomorphin co-treated with 4-(5-benzo(1,3)dioxol-5-yl-4-pyridin-2-yl-1H-imidazol-2-yl)benzamide] results in increased expression of CHAC1 mRNA (PMID 27188386)
- [NOG protein co-treated with the compound co-treated with dorsomorphin co-treated with 4-(5-benzo(1,3)dioxol-5-yl-4-pyridin-2-yl-1H-imidazol-2-yl)benzamide] results in increased expression of CHKA mRNA (PMID 27188386)
- [NOG protein co-treated with the compound co-treated with dorsomorphin co-treated with 4-(5-benzo(1,3)dioxol-5-yl-4-pyridin-2-yl-1H-imidazol-2-yl)benzamide] results in increased expression of CHMP4C mRNA (PMID 27188386)
- [NOG protein co-treated with the compound co-treated with dorsomorphin co-treated with 4-(5-benzo(1,3)dioxol-5-yl-4-pyridin-2-yl-1H-imidazol-2-yl)benzamide] results in increased expression of CHODL mRNA (PMID 27188386)
- [NOG protein co-treated with the compound co-treated with dorsomorphin co-treated with 4-(5-benzo(1,3)dioxol-5-yl-4-pyridin-2-yl-1H-imidazol-2-yl)benzamide] results in increased expression of CHORDC1 mRNA (PMID 27188386)
- [NOG protein co-treated with the compound co-treated with dorsomorphin co-treated with 4-(5-benzo(1,3)dioxol-5-yl-4-pyridin-2-yl-1H-imidazol-2-yl)benzamide] results in decreased expression of CHRDL1 mRNA (PMID 27188386)
- [NOG protein co-treated with the compound co-treated with dorsomorphin co-treated with 4-(5-benzo(1,3)dioxol-5-yl-4-pyridin-2-yl-1H-imidazol-2-yl)benzamide] results in decreased expression of CIMAP1B mRNA (PMID 27188386)
- [NOG protein co-treated with the compound co-treated with dorsomorphin co-treated with 4-(5-benzo(1,3)dioxol-5-yl-4-pyridin-2-yl-1H-imidazol-2-yl)benzamide] results in increased expression of CIMAP3 mRNA (PMID 27188386)
- [NOG protein co-treated with the compound co-treated with dorsomorphin co-treated with 4-(5-benzo(1,3)dioxol-5-yl-4-pyridin-2-yl-1H-imidazol-2-yl)benzamide] results in increased expression of CLDN11 mRNA (PMID 27188386)
- [NOG protein co-treated with the compound co-treated with dorsomorphin co-treated with 4-(5-benzo(1,3)dioxol-5-yl-4-pyridin-2-yl-1H-imidazol-2-yl)benzamide] results in increased expression of CLDN18 mRNA (PMID 27188386)
- [NOG protein co-treated with the compound co-treated with dorsomorphin co-treated with 4-(5-benzo(1,3)dioxol-5-yl-4-pyridin-2-yl-1H-imidazol-2-yl)benzamide] results in increased expression of CLDN4 mRNA (PMID 27188386)
- [NOG protein co-treated with the compound co-treated with dorsomorphin co-treated with 4-(5-benzo(1,3)dioxol-5-yl-4-pyridin-2-yl-1H-imidazol-2-yl)benzamide] results in increased expression of CLDN7 mRNA (PMID 27188386)
- [NOG protein co-treated with the compound co-treated with dorsomorphin co-treated with 4-(5-benzo(1,3)dioxol-5-yl-4-pyridin-2-yl-1H-imidazol-2-yl)benzamide] results in decreased expression of CLEC18A mRNA (PMID 27188386)
- [NOG protein co-treated with the compound co-treated with dorsomorphin co-treated with 4-(5-benzo(1,3)dioxol-5-yl-4-pyridin-2-yl-1H-imidazol-2-yl)benzamide] results in increased expression of CLN8 mRNA (PMID 27188386)
- [NOG protein co-treated with the compound co-treated with dorsomorphin co-treated with 4-(5-benzo(1,3)dioxol-5-yl-4-pyridin-2-yl-1H-imidazol-2-yl)benzamide] results in decreased expression of CNFN mRNA (PMID 27188386)
- [NOG protein co-treated with the compound co-treated with dorsomorphin co-treated with 4-(5-benzo(1,3)dioxol-5-yl-4-pyridin-2-yl-1H-imidazol-2-yl)benzamide] results in decreased expression of CNKSR2 mRNA (PMID 27188386)
- [NOG protein co-treated with the compound co-treated with dorsomorphin co-treated with 4-(5-benzo(1,3)dioxol-5-yl-4-pyridin-2-yl-1H-imidazol-2-yl)benzamide] results in decreased expression of CNOT4 mRNA (PMID 27188386)
- [NOG protein co-treated with the compound co-treated with dorsomorphin co-treated with 4-(5-benzo(1,3)dioxol-5-yl-4-pyridin-2-yl-1H-imidazol-2-yl)benzamide] results in decreased expression of CNTN2 mRNA (PMID 27188386)
- [NOG protein co-treated with the compound co-treated with dorsomorphin co-treated with 4-(5-benzo(1,3)dioxol-5-yl-4-pyridin-2-yl-1H-imidazol-2-yl)benzamide] results in decreased expression of CNTNAP3 mRNA (PMID 27188386)
- [NOG protein co-treated with the compound co-treated with dorsomorphin co-treated with 4-(5-benzo(1,3)dioxol-5-yl-4-pyridin-2-yl-1H-imidazol-2-yl)benzamide] results in decreased expression of CNTNAP3P2 mRNA (PMID 27188386)
- [NOG protein co-treated with the compound co-treated with dorsomorphin co-treated with 4-(5-benzo(1,3)dioxol-5-yl-4-pyridin-2-yl-1H-imidazol-2-yl)benzamide] results in increased expression of COA1 mRNA (PMID 27188386)
- [NOG protein co-treated with the compound co-treated with dorsomorphin co-treated with 4-(5-benzo(1,3)dioxol-5-yl-4-pyridin-2-yl-1H-imidazol-2-yl)benzamide] results in increased expression of COL11A1 mRNA (PMID 27188386)
- [NOG protein co-treated with the compound co-treated with dorsomorphin co-treated with 4-(5-benzo(1,3)dioxol-5-yl-4-pyridin-2-yl-1H-imidazol-2-yl)benzamide] results in increased expression of COL12A1 mRNA (PMID 27188386)
- [NOG protein co-treated with the compound co-treated with dorsomorphin co-treated with 4-(5-benzo(1,3)dioxol-5-yl-4-pyridin-2-yl-1H-imidazol-2-yl)benzamide] results in increased expression of COL1A1 mRNA (PMID 27188386)
- [NOG protein co-treated with the compound co-treated with dorsomorphin co-treated with 4-(5-benzo(1,3)dioxol-5-yl-4-pyridin-2-yl-1H-imidazol-2-yl)benzamide] results in increased expression of COL1A2 mRNA (PMID 27188386)
- [NOG protein co-treated with the compound co-treated with dorsomorphin co-treated with 4-(5-benzo(1,3)dioxol-5-yl-4-pyridin-2-yl-1H-imidazol-2-yl)benzamide] results in increased expression of COL3A1 mRNA (PMID 27188386)
- [NOG protein co-treated with the compound co-treated with dorsomorphin co-treated with 4-(5-benzo(1,3)dioxol-5-yl-4-pyridin-2-yl-1H-imidazol-2-yl)benzamide] results in increased expression of COL6A3 mRNA (PMID 27188386)
- [NOG protein co-treated with the compound co-treated with dorsomorphin co-treated with 4-(5-benzo(1,3)dioxol-5-yl-4-pyridin-2-yl-1H-imidazol-2-yl)benzamide] results in increased expression of COL8A1 mRNA (PMID 27188386)
- [NOG protein co-treated with the compound co-treated with dorsomorphin co-treated with 4-(5-benzo(1,3)dioxol-5-yl-4-pyridin-2-yl-1H-imidazol-2-yl)benzamide] results in decreased expression of COLGALT2 mRNA (PMID 27188386)
- [NOG protein co-treated with the compound co-treated with dorsomorphin co-treated with 4-(5-benzo(1,3)dioxol-5-yl-4-pyridin-2-yl-1H-imidazol-2-yl)benzamide] results in decreased expression of COPS8 mRNA (PMID 27188386)
- [NOG protein co-treated with the compound co-treated with dorsomorphin co-treated with 4-(5-benzo(1,3)dioxol-5-yl-4-pyridin-2-yl-1H-imidazol-2-yl)benzamide] results in increased expression of CPE mRNA (PMID 27188386)
- [NOG protein co-treated with the compound co-treated with dorsomorphin co-treated with 4-(5-benzo(1,3)dioxol-5-yl-4-pyridin-2-yl-1H-imidazol-2-yl)benzamide] results in increased expression of CPEB2 mRNA (PMID 27188386)
- [NOG protein co-treated with the compound co-treated with dorsomorphin co-treated with 4-(5-benzo(1,3)dioxol-5-yl-4-pyridin-2-yl-1H-imidazol-2-yl)benzamide] results in increased expression of CPT1A mRNA (PMID 27188386)
- [NOG protein co-treated with the compound co-treated with dorsomorphin co-treated with 4-(5-benzo(1,3)dioxol-5-yl-4-pyridin-2-yl-1H-imidazol-2-yl)benzamide] results in increased expression of CPXM2 mRNA (PMID 27188386)
- [NOG protein co-treated with the compound co-treated with dorsomorphin co-treated with 4-(5-benzo(1,3)dioxol-5-yl-4-pyridin-2-yl-1H-imidazol-2-yl)benzamide] results in increased expression of CREG1 mRNA (PMID 27188386)
- [NOG protein co-treated with the compound co-treated with dorsomorphin co-treated with 4-(5-benzo(1,3)dioxol-5-yl-4-pyridin-2-yl-1H-imidazol-2-yl)benzamide] results in increased expression of CRIM1 mRNA (PMID 27188386)
- [NOG protein co-treated with the compound co-treated with dorsomorphin co-treated with 4-(5-benzo(1,3)dioxol-5-yl-4-pyridin-2-yl-1H-imidazol-2-yl)benzamide] results in decreased expression of CRYBA4 mRNA (PMID 27188386)
- [NOG protein co-treated with the compound co-treated with dorsomorphin co-treated with 4-(5-benzo(1,3)dioxol-5-yl-4-pyridin-2-yl-1H-imidazol-2-yl)benzamide] results in increased expression of CSF2RA mRNA (PMID 27188386)
- [NOG protein co-treated with the compound co-treated with dorsomorphin co-treated with 4-(5-benzo(1,3)dioxol-5-yl-4-pyridin-2-yl-1H-imidazol-2-yl)benzamide] results in decreased expression of CSPG5 mRNA (PMID 27188386)
- [NOG protein co-treated with the compound co-treated with dorsomorphin co-treated with 4-(5-benzo(1,3)dioxol-5-yl-4-pyridin-2-yl-1H-imidazol-2-yl)benzamide] results in increased expression of CSRP1 mRNA (PMID 27188386)
- [NOG protein co-treated with the compound co-treated with dorsomorphin co-treated with 4-(5-benzo(1,3)dioxol-5-yl-4-pyridin-2-yl-1H-imidazol-2-yl)benzamide] results in increased expression of CST1 mRNA (PMID 27188386)
- [NOG protein co-treated with the compound co-treated with dorsomorphin co-treated with 4-(5-benzo(1,3)dioxol-5-yl-4-pyridin-2-yl-1H-imidazol-2-yl)benzamide] results in increased expression of CST4 mRNA (PMID 27188386)
- [NOG protein co-treated with the compound co-treated with dorsomorphin co-treated with 4-(5-benzo(1,3)dioxol-5-yl-4-pyridin-2-yl-1H-imidazol-2-yl)benzamide] results in decreased expression of CTDSP1 mRNA (PMID 27188386)
- [NOG protein co-treated with the compound co-treated with dorsomorphin co-treated with 4-(5-benzo(1,3)dioxol-5-yl-4-pyridin-2-yl-1H-imidazol-2-yl)benzamide] results in increased expression of CTH mRNA (PMID 27188386)
- [NOG protein co-treated with the compound co-treated with dorsomorphin co-treated with 4-(5-benzo(1,3)dioxol-5-yl-4-pyridin-2-yl-1H-imidazol-2-yl)benzamide] results in increased expression of CTHRC1 mRNA (PMID 27188386)
- [NOG protein co-treated with the compound co-treated with dorsomorphin co-treated with 4-(5-benzo(1,3)dioxol-5-yl-4-pyridin-2-yl-1H-imidazol-2-yl)benzamide] results in decreased expression of CTNND2 mRNA (PMID 27188386)
- [NOG protein co-treated with the compound co-treated with dorsomorphin co-treated with 4-(5-benzo(1,3)dioxol-5-yl-4-pyridin-2-yl-1H-imidazol-2-yl)benzamide] results in increased expression of CTSV mRNA (PMID 27188386)
- [NOG protein co-treated with the compound co-treated with dorsomorphin co-treated with 4-(5-benzo(1,3)dioxol-5-yl-4-pyridin-2-yl-1H-imidazol-2-yl)benzamide] results in decreased expression of CUL3 mRNA (PMID 27188386)
- [NOG protein co-treated with the compound co-treated with dorsomorphin co-treated with 4-(5-benzo(1,3)dioxol-5-yl-4-pyridin-2-yl-1H-imidazol-2-yl)benzamide] results in decreased expression of CUTALP mRNA (PMID 27188386)
- [NOG protein co-treated with the compound co-treated with dorsomorphin co-treated with 4-(5-benzo(1,3)dioxol-5-yl-4-pyridin-2-yl-1H-imidazol-2-yl)benzamide] results in increased expression of CXCL14 mRNA (PMID 27188386)
- [NOG protein co-treated with the compound co-treated with dorsomorphin co-treated with 4-(5-benzo(1,3)dioxol-5-yl-4-pyridin-2-yl-1H-imidazol-2-yl)benzamide] results in decreased expression of CXCR4 mRNA (PMID 27188386)
- [NOG protein co-treated with the compound co-treated with dorsomorphin co-treated with 4-(5-benzo(1,3)dioxol-5-yl-4-pyridin-2-yl-1H-imidazol-2-yl)benzamide] results in increased expression of CYB5A mRNA (PMID 27188386)
- [NOG protein co-treated with the compound co-treated with dorsomorphin co-treated with 4-(5-benzo(1,3)dioxol-5-yl-4-pyridin-2-yl-1H-imidazol-2-yl)benzamide] results in increased expression of CYP1A1 mRNA (PMID 27188386)
- [NOG protein co-treated with the compound co-treated with dorsomorphin co-treated with 4-(5-benzo(1,3)dioxol-5-yl-4-pyridin-2-yl-1H-imidazol-2-yl)benzamide] results in increased expression of CYP1B1 mRNA (PMID 27188386)
- [NOG protein co-treated with the compound co-treated with dorsomorphin co-treated with 4-(5-benzo(1,3)dioxol-5-yl-4-pyridin-2-yl-1H-imidazol-2-yl)benzamide] results in increased expression of CYTH3 mRNA (PMID 27188386)
- [NOG protein co-treated with the compound co-treated with dorsomorphin co-treated with 4-(5-benzo(1,3)dioxol-5-yl-4-pyridin-2-yl-1H-imidazol-2-yl)benzamide] results in decreased expression of DAB1 mRNA (PMID 27188386)
- [NOG protein co-treated with the compound co-treated with dorsomorphin co-treated with 4-(5-benzo(1,3)dioxol-5-yl-4-pyridin-2-yl-1H-imidazol-2-yl)benzamide] results in decreased expression of DCLK2 mRNA (PMID 27188386)
- [NOG protein co-treated with the compound co-treated with dorsomorphin co-treated with 4-(5-benzo(1,3)dioxol-5-yl-4-pyridin-2-yl-1H-imidazol-2-yl)benzamide] results in decreased expression of DCX mRNA (PMID 27188386)
- [NOG protein co-treated with the compound co-treated with dorsomorphin co-treated with 4-(5-benzo(1,3)dioxol-5-yl-4-pyridin-2-yl-1H-imidazol-2-yl)benzamide] results in increased expression of DDIT3 mRNA (PMID 27188386)
- [NOG protein co-treated with the compound co-treated with dorsomorphin co-treated with 4-(5-benzo(1,3)dioxol-5-yl-4-pyridin-2-yl-1H-imidazol-2-yl)benzamide] results in increased expression of DDR2 mRNA (PMID 27188386)
- [NOG protein co-treated with the compound co-treated with dorsomorphin co-treated with 4-(5-benzo(1,3)dioxol-5-yl-4-pyridin-2-yl-1H-imidazol-2-yl)benzamide] results in decreased expression of DENND1B mRNA (PMID 27188386)
- [NOG protein co-treated with the compound co-treated with dorsomorphin co-treated with 4-(5-benzo(1,3)dioxol-5-yl-4-pyridin-2-yl-1H-imidazol-2-yl)benzamide] results in decreased expression of DGKI mRNA (PMID 27188386)
- [NOG protein co-treated with the compound co-treated with dorsomorphin co-treated with 4-(5-benzo(1,3)dioxol-5-yl-4-pyridin-2-yl-1H-imidazol-2-yl)benzamide] results in decreased expression of DHRS11 mRNA (PMID 27188386)
- [NOG protein co-treated with the compound co-treated with dorsomorphin co-treated with 4-(5-benzo(1,3)dioxol-5-yl-4-pyridin-2-yl-1H-imidazol-2-yl)benzamide] results in decreased expression of DICER1-AS1 mRNA (PMID 27188386)
- [NOG protein co-treated with the compound co-treated with dorsomorphin co-treated with 4-(5-benzo(1,3)dioxol-5-yl-4-pyridin-2-yl-1H-imidazol-2-yl)benzamide] results in decreased expression of DIPK1C mRNA (PMID 27188386)
- [NOG protein co-treated with the compound co-treated with dorsomorphin co-treated with 4-(5-benzo(1,3)dioxol-5-yl-4-pyridin-2-yl-1H-imidazol-2-yl)benzamide] results in increased expression of DLC1 mRNA (PMID 27188386)
- [NOG protein co-treated with the compound co-treated with dorsomorphin co-treated with 4-(5-benzo(1,3)dioxol-5-yl-4-pyridin-2-yl-1H-imidazol-2-yl)benzamide] results in decreased expression of DLL1 mRNA (PMID 27188386)
- [NOG protein co-treated with the compound co-treated with dorsomorphin co-treated with 4-(5-benzo(1,3)dioxol-5-yl-4-pyridin-2-yl-1H-imidazol-2-yl)benzamide] results in increased expression of DLX3 mRNA (PMID 27188386)
- [NOG protein co-treated with the compound co-treated with dorsomorphin co-treated with 4-(5-benzo(1,3)dioxol-5-yl-4-pyridin-2-yl-1H-imidazol-2-yl)benzamide] results in increased expression of DLX5 mRNA (PMID 27188386)
- [NOG protein co-treated with the compound co-treated with dorsomorphin co-treated with 4-(5-benzo(1,3)dioxol-5-yl-4-pyridin-2-yl-1H-imidazol-2-yl)benzamide] results in increased expression of DLX6 mRNA (PMID 27188386)
- [NOG protein co-treated with the compound co-treated with dorsomorphin co-treated with 4-(5-benzo(1,3)dioxol-5-yl-4-pyridin-2-yl-1H-imidazol-2-yl)benzamide] results in increased expression of DNAJB1 mRNA (PMID 27188386)
- [NOG protein co-treated with the compound co-treated with dorsomorphin co-treated with 4-(5-benzo(1,3)dioxol-5-yl-4-pyridin-2-yl-1H-imidazol-2-yl)benzamide] results in increased expression of DNAJC6 mRNA (PMID 27188386)
- [NOG protein co-treated with the compound co-treated with dorsomorphin co-treated with 4-(5-benzo(1,3)dioxol-5-yl-4-pyridin-2-yl-1H-imidazol-2-yl)benzamide] results in decreased expression of DOCK6 mRNA (PMID 27188386)
- [NOG protein co-treated with the compound co-treated with dorsomorphin co-treated with 4-(5-benzo(1,3)dioxol-5-yl-4-pyridin-2-yl-1H-imidazol-2-yl)benzamide] results in decreased expression of DOCK7 mRNA (PMID 27188386)
- [NOG protein co-treated with the compound co-treated with dorsomorphin co-treated with 4-(5-benzo(1,3)dioxol-5-yl-4-pyridin-2-yl-1H-imidazol-2-yl)benzamide] results in increased expression of DOCK9 mRNA (PMID 27188386)
- [NOG protein co-treated with the compound co-treated with dorsomorphin co-treated with 4-(5-benzo(1,3)dioxol-5-yl-4-pyridin-2-yl-1H-imidazol-2-yl)benzamide] results in increased expression of DQX1 mRNA (PMID 27188386)
- [NOG protein co-treated with the compound co-treated with dorsomorphin co-treated with 4-(5-benzo(1,3)dioxol-5-yl-4-pyridin-2-yl-1H-imidazol-2-yl)benzamide] results in decreased expression of DRD4 mRNA (PMID 27188386)
- [NOG protein co-treated with the compound co-treated with dorsomorphin co-treated with 4-(5-benzo(1,3)dioxol-5-yl-4-pyridin-2-yl-1H-imidazol-2-yl)benzamide] results in increased expression of DSC3 mRNA (PMID 27188386)

Compound: mercuric bromide (MeSH C042720)
